Organism: Mycolicibacterium smegmatis (strain ATCC 700084 / mc(2)155) (Mycobacterium smegmatis)

Member: GMP reductase, gene guaB1 (MSMEG_3634), UniProt A0QYE8, EC 1.7.1.7
  GMP + NADPH + 2 H(+) => IMP + NH4(+) + NADP(+) [RHEA:17185] PMID:35338694
  Cofactors: a monovalent cation
  Regulation: Activity is allosterically regulated by the ATP/GTP ratio in a pH-dependent manner (PubMed:35338694). At pH 7.8, GTP has only a minor positive effect and ATP only a minor negative effect on the activity, however, at lower pH values, the effects of ATP and GTP increase (PubMed:35338694). ATP-dependent inhibition can be restored by increasing GTP concentration (PubMed:35338694). IMP and XMP are competitive inhibitors (PubMed:35338694).
  Function: Involved in the purine-salvage pathway (PubMed:35338694). Catalyzes the NADPH-dependent conversion of GMP to IMP (PubMed:35338694). Is not essential for viability, but may contribute to the regulation of the purine nucleotide pool by recycling GMP to IMP (PubMed:35338694).
  Evidence for the pathway: curator inference (PMID:35338694)

Pathway: IMP biosynthesis via salvage pathway (purine metabolism) in Mycolicibacterium smegmatis (strain ATCC 700084 / mc(2)155) (Mycobacterium smegmatis).
